# Retinal pigment epithelial cells
Organism: Homo sapiens
Source: UniProt tissue, tissue

Members (4):
1. LRMDA, MYO3A, SERPINF1, SLC7A7